Relations of Homo sapiens OR52J3 in Comparative Toxicogenomics Database, through Pathway Commons
Pathway Commons computed the links between genes from records about chemicals. Many just mean that two genes share a chemical or a treatment in the cited papers.

OR52J3 is affected by CGP 52608 [PMID 28238834]; benzo[a]pyrene [PMID 27901495].
OR52J3 is in a complex with RORA.